IFN-gamma pathway

Organism: Homo sapiens
Source: NCI-Nature Pathway Interaction Database ifngpathway

Outcomes:
- apoptosis: positive regulators: STAT1 (dimer) {active, form 5}
- apoptosis: inhibitors (-): STAT3 (dimer) {active, form 1}
- apoptosis: positive regulators: DAPK1
- negative regulation of cell growth: positive regulators: STAT1 (dimer) {active, form 5}
- Immunoregulation: positive regulators: STAT1 (dimer) {active, form 5}
- antigen processing and presentation of peptide antigen via MHC class I: positive regulators: STAT1 (dimer) {active, form 5}
- antigen processing and presentation of peptide antigen via MHC class II: positive regulators: STAT1 (dimer) {active, form 5}
- Antibacterial Response: positive regulators: STAT1 (dimer) {active, form 5}
- Antibacterial Response: inhibitors (-): STAT1 (dimer)/PIAS1 {inactive}
- Antiviral Response: positive regulators: STAT1 (dimer) {active, form 5}
- Antiviral Response: inhibitors (-): STAT1 (dimer)/PIAS1 {inactive}

Steps (the source gives no order; links and order are inferred where one step's product is used by another):

Step 1. Complex assembly
Reaction: IFN-gammaR/JAK1/JAK1/JAK2/JAK2 + IFN-gamma (dimer) -> IFN-gamma/IFN-gammaR/JAK1/JAK1/JAK2/JAK2 {active}
Inhibitors (-): SHP2 (PTPN11) {active, O4'-phospho-L-tyrosine} [cytoplasm]
Where:
  IFN-gammaR/JAK1/JAK1/JAK2/JAK2 = complex of 2 IFNGR1, 2 JAK1, 2 Jak2
  IFN-gamma (dimer) = complex of 2 IFN-gamma (IFNG)
  IFN-gamma/IFN-gammaR/JAK1/JAK1/JAK2/JAK2 {active} = complex of 2 IFN-gamma (IFNG), 2 JAK1 {O4'-phospho-L-tyrosine at 1022, O4'-phospho-L-tyrosine at 1023}, 2 IFNGR1 {O4'-phospho-L-tyrosine at 440}, 2 Jak2 {O4'-phospho-L-tyrosine at 1007, O4'-phospho-L-tyrosine at 1008}
Evidence (PubMed): 8232552, 10022928, 8156998, 12438563, 7777519, 7514165
Next: step 16, step 13, step 19, step 2, step 37, step 15, step 23, step 20, step 21, step 6

Step 2.
Reaction: STAT1 -> STAT1 {active, O4'-phospho-L-tyrosine at 701} [cytoplasm]
Catalysed by: IFN-gamma/IFN-gammaR/JAK1/JAK1/JAK2/JAK2 {active}
Evidence (PubMed): 8232552, 7690989, 8156998, 7514165, 1281555
Next: step 3

Step 3. Complex assembly
Reaction: 2 STAT1 {active, O4'-phospho-L-tyrosine at 701} -> STAT1 (dimer) {active, form 1}
Location: cytoplasm
Where:
  STAT1 (dimer) {active, form 1} = complex of 2 STAT1 {O4'-phospho-L-tyrosine at 701}
Evidence (PubMed): 7510216
Next: step 4

Step 4. Transport
Reaction: STAT1 (dimer) {active, form 1} [cytoplasm] -> STAT1 (dimer) {active, form 1} [nucleus]
Evidence (PubMed): 7690989, 1281555
Next: step 24, step 8, step 5

Step 5.
Reaction: STAT1 (dimer) {active, form 1} -> STAT1 (dimer) {inactive, form 1}
Location: nucleus
Catalysed by: TCPTP p45 (PTPN2) {active}
Where:
  STAT1 (dimer) {inactive, form 1} = complex of 2 STAT1
Evidence (PubMed): 12138178

Step 6.
Reaction: PI3K {form 2} -> PI3K {active, form 1}
Location: plasma membrane
Catalysed by: IFN-gamma/IFN-gammaR/JAK1/JAK1/JAK2/JAK2 {active}
Where:
  PI3K {form 2} = complex of P110-alpha (PIK3CA), PIK3R1
  PI3K {active, form 1} = complex of P110-alpha (PIK3CA), PIK3R1
Evidence (PubMed): 12817007, 11438544
Next: step 9, step 10, step 7

Step 7.
Reaction: PKC delta (PRKCD) -> PKC delta (PRKCD) {active, O-phospho-L-threonine at 507}
Catalysed by: PI3K {active, form 1} [plasma membrane]
Evidence (PubMed): 12817007
Next: step 8

Step 8.
Reaction: STAT1 (dimer) {active, form 1} -> STAT1 (dimer) {active, form 5}
Location: nucleus
Catalysed by: PKC delta (PRKCD) {active, O-phospho-L-threonine at 507}
Where:
  STAT1 (dimer) {active, form 5} = complex of 2 STAT1 {O4'-phospho-L-tyrosine at 701, O-phospho-L-serine at 727}
Evidence (PubMed): 12817007
Next: step 39, step 32, step 25, step 35, step 27, step 42, step 41, apoptosis, antigen processing and presentation of peptide antigen via MHC class II, negative regulation of cell growth, Antiviral Response, Antibacterial Response, antigen processing and presentation of peptide antigen via MHC class I, Immunoregulation

Step 9.
Reaction: PI-4-5-P2 -> PI-3-4-5-P3
Location: plasma membrane
Catalysed by: PI3K {active, form 1}
Evidence (PubMed): 11438544
Next: step 10

Step 10.
Reaction: Akt1 -> Akt1 {active, O-phospho-L-threonine at 308, O-phospho-L-serine at 473}
Location: plasma membrane
Catalysed by: PI-3-4-5-P3 | PI3K {active, form 1}
Evidence (PubMed): 11438544
Next: step 11, apoptosis

Step 11.
Reaction: mTOR -> mTOR {active, O-phospho-L-serine at 2448}
Catalysed by: Akt1 {active, O-phospho-L-threonine at 308, O-phospho-L-serine at 473} [plasma membrane]
Evidence (PubMed): 15051500
Next: step 12

Step 12.
Inputs: mTOR {active, O-phospho-L-serine at 2448}
Evidence (PubMed): 15051500

Step 13.
Reaction: MEKK1 (MAP3K1) -> MEKK1 (MAP3K1) {active, O-phospho-L-threonine at 1400, O-phospho-L-threonine at 1412}
Catalysed by: IFN-gamma/IFN-gammaR/JAK1/JAK1/JAK2/JAK2 {active}
Evidence (PubMed): 12048245
Next: step 14

Step 14.
Reaction: MEK1 (MAP2K1) -> MEK1 (MAP2K1) {active, O-phospho-L-serine at 218, O-phospho-L-serine at 222}
Location: cytoplasm
Catalysed by: MEKK1 (MAP3K1) {active, O-phospho-L-threonine at 1400, O-phospho-L-threonine at 1412}
Evidence (PubMed): 12048245
Next: step 27

Step 15.
Reaction: MAP3K11 -> MAP3K11 {active, O-phospho-L-threonine at 277, O-phospho-L-serine at 281}
Catalysed by: IFN-gamma/IFN-gammaR/JAK1/JAK1/JAK2/JAK2 {active}
Evidence (PubMed): 15878863
Next: step 28

Step 16.
Reaction: Cbl -> Cbl {active, O4'-phospho-L-tyrosine}
Location: cytoplasm
Catalysed by: IFN-gamma/IFN-gammaR/JAK1/JAK1/JAK2/JAK2 {active}
Evidence (PubMed): 10657627
Next: step 17

Step 17. Complex assembly
Reaction: CRKL/C3G + Cbl {active, O4'-phospho-L-tyrosine} [cytoplasm] -> CBL/CRKL/C3G {active}
Where:
  CRKL/C3G = complex of CRKL, C3G (RAPGEF1)
  CBL/CRKL/C3G {active} = complex of CRKL, C3G (RAPGEF1), Cbl {O4'-phospho-L-tyrosine}
Evidence (PubMed): 10657627
Next: step 18

Step 18.
Reaction: RAP1/GDP {inactive} [integral to membrane] + GTP -> GDP + Rap1/GTP {active}
Catalysed by: CBL/CRKL/C3G {active}
Where:
  RAP1/GDP {inactive} = complex of GDP, RAP1
  RAP1 = any of RAP1B, RAP1A
  Rap1/GTP {active} = complex of RAP1, GTP
Evidence (PubMed): 10657627

Step 19. Transport
Reaction: SHP2 (PTPN11) {active, O4'-phospho-L-tyrosine} [cytoplasm] -> SHP2 (PTPN11) {active, O4'-phospho-L-tyrosine} [nucleus]
Catalysed by: IFN-gamma/IFN-gammaR/JAK1/JAK1/JAK2/JAK2 {active}
Evidence (PubMed): 12270932
Next: step 42

Step 20. Complex assembly
Reaction: TCPTP p45 (PTPN2) {active} + IFN-gamma/IFN-gammaR/JAK1/JAK1/JAK2/JAK2 {active} -> IFN-gamma/IFN-gammaR/JAK1/JAK1/JAK2/JAK2 /TCPTP {inactive}
Where:
  IFN-gamma/IFN-gammaR/JAK1/JAK1/JAK2/JAK2 /TCPTP {inactive} = complex of 2 IFN-gamma (IFNG), TCPTP p45 (PTPN2) {active}, 2 JAK1 {inactive}, 2 IFNGR1 {O4'-phospho-L-tyrosine at 440}, 2 Jak2 {O4'-phospho-L-tyrosine at 1007, O4'-phospho-L-tyrosine at 1008}
Evidence (PubMed): 11909529

Step 21. Transport
Reaction: Ca2+ [extracellular region] -> Ca2+ [cytoplasm]
Catalysed by: IFN-gamma/IFN-gammaR/JAK1/JAK1/JAK2/JAK2 {active}
Evidence (PubMed): 11972023

Step 22. Complex assembly
Reaction: Ca2+ [cytoplasm] + CaM -> CaM/Ca2+ {active, form 2}
Where:
  CaM/Ca2+ {active, form 2} = complex of CaM, Ca2+
Next: step 23

Step 23. Complex assembly
Reaction: CaMKII family + CaM/Ca2+ {active, form 2} -> CaM/Ca2+/CAMKII {active}
Catalysed by: IFN-gamma/IFN-gammaR/JAK1/JAK1/JAK2/JAK2 {active}
Where:
  CaMKII family = any of CAMKIIA (CAMK2A), CAMKIIB (CAMK2B), CAMK2D, CAMK (CAMK2G)
  CaM/Ca2+/CAMKII {active} = complex of CaM, Ca2+, CaMKII family
Evidence (PubMed): 11972023
Next: step 24

Step 24.
Reaction: STAT1 (dimer) {active, form 1} -> STAT1 (dimer) {active, form 5}
Location: nucleus
Catalysed by: CaM/Ca2+/CAMKII {active}
Evidence (PubMed): 11972023
Next: step 39, step 32, step 25, step 35, step 27, step 42, step 41, apoptosis, antigen processing and presentation of peptide antigen via MHC class II, negative regulation of cell growth, Antiviral Response, Antibacterial Response, antigen processing and presentation of peptide antigen via MHC class I, Immunoregulation

Step 25. Complex assembly
Reaction: STAT1 (dimer) {active, form 5} + Cbp/p300 -> STAT1 (dimer)/Cbp/p300 {active}
Location: nucleus
Where:
  Cbp/p300 = any of p300 (EP300), CBP (CREBBP)
  STAT1 (dimer)/Cbp/p300 {active} = complex of Cbp/p300, 2 STAT1 {O4'-phospho-L-tyrosine at 701, O-phospho-L-serine at 727}
Evidence (PubMed): 8986769, 14670297
Next: step 26

Step 26. Gene expression
Product: IRF1
Positive regulators: the process positive regulation of NF-kappaB transcription factor activity | STAT1 (dimer)/Cbp/p300 {active} [nucleus]
Evidence (PubMed): 8608598, 9336467, 8608597, 17606919, 14670297
Next: step 36

Step 27.
Reaction: Erk1-2 -> Erk1-2-active (MAPK3) {active}
Catalysed by: STAT1 (dimer) {active, form 5} [nucleus] | MEK1 (MAP2K1) {active, O-phospho-L-serine at 218, O-phospho-L-serine at 222} [cytoplasm]
Where:
  Erk1-2 = any of Erk1 (MAPK3), Erk2 (MAPK1)
  Erk1-2-active (MAPK3) {active} = any of Erk1 (MAPK3) {active, O-phospho-L-threonine at 201, O4'-phospho-L-tyrosine at 203}, Erk2 (MAPK1) {active, O-phospho-L-threonine at 182, O4'-phospho-L-tyrosine at 184}
Evidence (PubMed): 12048245, 10995751
Next: step 28

Step 28.
Reaction: CEBPB {O-phospho-L-serine at 110} -> CEBPB {active, O-phospho-L-threonine at 235}
Catalysed by: MAP3K11 {active, O-phospho-L-threonine at 277, O-phospho-L-serine at 281} | Erk1-2-active (MAPK3) {active}
Evidence (PubMed): 15878863, 12048245, 10995751
Next: step 29, step 30

Step 29. Gene expression
Product: DAPK1
Positive regulators: CEBPB {active, O-phospho-L-threonine at 235}
Next: apoptosis

Step 30. Complex assembly
Reaction: PTGES2 + CEBPB {active, O-phospho-L-threonine at 235} + Cbp/p300 [nucleus] -> CEBPB/PTGES2/Cbp/p300 {active} [nucleus]
Where:
  CEBPB/PTGES2/Cbp/p300 {active} = complex of Cbp/p300, CEBPB {O-phospho-L-threonine at 235}, PTGES2
Evidence (PubMed): 15878863, 15879117
Next: step 31

Step 31. Gene expression
Product: IRF9
Positive regulators: CEBPB/PTGES2/Cbp/p300 {active} [nucleus]
Evidence (PubMed): 15878863, 10777554, 12048245, 10995751, 12050152

Step 32. Gene expression
Product: Caspase 1 (CASP1)
Positive regulators: STAT1 (dimer) {active, form 5} [nucleus]
Evidence (PubMed): 17032168
Next: step 33

Step 33. Complex assembly
Reaction: 2 Caspase 1 (CASP1) -> Caspase 1 (tetramer) {active}
Where:
  Caspase 1 (tetramer) {active} = complex of 2 Caspase 1 p10 (CASP1), 2 Caspase 1 p20 (CASP1)
Evidence (PubMed): 17032168
Next: step 34

Step 34.
Reaction: IL1 beta (IL1B) -> IL1 beta fragment (IL1B) {active}
Catalysed by: Caspase 1 (tetramer) {active}
Evidence (PubMed): 17032168

Step 35. Complex assembly
Reaction: STAT1 (dimer) {active, form 5} + PIASy (PIAS4) -> STAT1 (dimer)/PIASy {inactive}
Location: nucleus
Where:
  STAT1 (dimer)/PIASy {inactive} = complex of PIASy (PIAS4), 2 STAT1 {O4'-phospho-L-tyrosine at 701, O-phospho-L-serine at 727}
Evidence (PubMed): 17606919
Next: step 36

Step 36. Gene expression
Product: SOCS1
Positive regulators: IRF1
Inhibitors (-): STAT1 (dimer)/PIASy {inactive} [nucleus]
Evidence (PubMed): 10485906, 17606919, 14670297
Next: step 37, step 38

Step 37. Complex assembly
Reaction: SOCS1 + IFN-gamma/IFN-gammaR/JAK1/JAK1/JAK2/JAK2 {active} -> IFN-gamma/IFN-gammaR/JAK1/JAK1/JAK2/JAK2/SOCS1 {inactive}
Where:
  IFN-gamma/IFN-gammaR/JAK1/JAK1/JAK2/JAK2/SOCS1 {inactive} = complex of Jak2 {inactive, ubiquitinylated lysine, O4'-phospho-L-tyrosine at 1007, O4'-phospho-L-tyrosine at 1008}, 2 JAK1 {O4'-phospho-L-tyrosine at 1022, O4'-phospho-L-tyrosine at 1023}, Jak2 {ubiquitinylated lysine, O4'-phospho-L-tyrosine at 1007, O4'-phospho-L-tyrosine at 1008}, 2 IFN-gamma (IFNG), SOCS1, 2 IFNGR1 {O4'-phospho-L-tyrosine at 440}
Evidence (PubMed): 11971965, 10490100, 10490099

Step 38.
Inputs: SOCS1
Evidence (PubMed): 10485906

Step 39. Gene expression
Product: Smad7
Positive regulators: STAT1 (dimer) {active, form 5} [nucleus]
Evidence (PubMed): 10067896
Next: step 40

Step 40.
Inputs: Smad7

Step 41. Complex assembly
Reaction: STAT1 (dimer) {active, form 5} + PIAS1 -> STAT1 (dimer)/PIAS1 {inactive}
Location: nucleus
Where:
  STAT1 (dimer)/PIAS1 {inactive} = complex of PIAS1, 2 STAT1 {O4'-phospho-L-tyrosine at 701, sumoylated lysine at 703, O-phospho-L-serine at 727}
Evidence (PubMed): 9724754, 10805787, 15311277, 12855578
Next: Antiviral Response, Antibacterial Response

Step 42. Complex assembly
Reaction: STAT1 (dimer) {active, form 5} + SHP2 (PTPN11) {active, O4'-phospho-L-tyrosine} -> STAT1 (dimer)/SHP2 {inactive, form 2}
Location: nucleus
Where:
  STAT1 (dimer)/SHP2 {inactive, form 2} = complex of 2 STAT1, SHP2 (PTPN11) {active, O4'-phospho-L-tyrosine}
Evidence (PubMed): 12270932, 10022928

Members (41): AKT1, CAMK2A, CAMK2B, CAMK2D, CAMK2G, CASP1, CBL, CEBPB, CREBBP, CRKL, DAPK1, EP300, IFNG, IFNGR1, IL1B, IRF1, IRF9, JAK1, JAK2, MAP2K1, MAP3K1, MAP3K11, MAPK1, MAPK3, MTOR, P62158, PIAS1, PIAS4, PIK3CA, PIK3R1, PRKCD, PTGES2, PTPN11, PTPN2, RAP1A, RAP1B, RAPGEF1, SMAD7, SOCS1, STAT1, STAT3